SLC38A5 (Homo sapiens): relations recorded in Recon X
These relations were computed from reaction records, so a cited paper may support only one of the underlying steps.

SLC38A5 catalyses a step that follows the step catalysed by ABCA1 [PMID 10823827, 12845534, 14770309, 14770310, 18195088]; ACY3 [PMID 8252036, 10823827, 10837925, 12845534]; ALDH1A3 [PMID 6884990, 12810727, 12845534, 18195088]; ALDH3A1 [PMID 6884990, 12810727, 12845534, 18195088]; ALDH3B1 [PMID 6884990, 12810727, 12845534, 18195088]; ALDH3B2 [PMID 6884990, 12810727, 12845534, 18195088]; AMT [PMID 6137189, 12845534, 18195088]; ANPEP [PMID 6126478, 12675513, 12845534, 18195088]; ASNS [PMID 2564390, 2886907, 10823827, 12845534]; ATG9B [PMID 12845534, 18042542, 18195088]; ATP1A1 [PMID 2430951, 2477373, 2559024, 2838329, 8798450, 8833915 and 14 more]; ATP1A2 [PMID 2430951, 2477373, 2559024, 2838329, 8798450, 8833915 and 14 more]; ATP1A3 [PMID 2430951, 2477373, 2559024, 2838329, 8798450, 8833915 and 14 more]; ATP1A4 [PMID 2430951, 2477373, 2559024, 2838329, 8798450, 8833915 and 14 more]; ATP1B1 [PMID 2430951, 2477373, 2559024, 2838329, 8798450, 8833915 and 14 more]; ATP1B2 [PMID 2430951, 2477373, 2559024, 2838329, 8798450, 8833915 and 14 more]; ATP1B3 [PMID 2430951, 2477373, 2559024, 2838329, 8798450, 8833915 and 14 more]; ATP1B4 [PMID 8833915, 9159180, 10456317, 10823827, 12845534, 18195088]; BAAT [PMID 11980911, 12845534, 18195088]; CAD [PMID 6469715, 10347152, 10823827, 12845534]; CLTRN [PMID 10823827, 12845534, 15632147, 18195088, 18400692, 19184091 and 1 more]; CNDP1 [PMID 4026801, 4919261, 6993048, 10823827, 12473676, 12845534 and 2 more]; CNDP2 [PMID 964683, 4074331, 4919261, 6993048, 10823827, 12473676 and 3 more]; CTH [PMID 10727430, 12845534, 15189131, 18195088]; DPEP1 [PMID 964683, 4074331, 12845534, 18195088].
SLC38A5 catalyses a step that follows the step catalysed by ENPP1 [PMID 3741411, 6884990, 10884298, 12239217, 12543708, 12845534 and 2 more]; GATM [PMID 8547310, 12845534, 18195088]; GGCT [PMID 2570694, 10823827, 12845534]; GLUL [PMID 10823827, 12845534]; GOT1 [PMID 7113743, 12845534, 15189131, 18195088]; GPT [PMID 10823827, 11863375, 12845534]; GPT2 [PMID 10823827, 11863375, 12845534]; HACD1 [PMID 8602861, 8661012, 10395894, 10721716, 10823827, 12845534 and 2 more]; HACD2 [PMID 8602861, 8661012, 10395894, 10721716, 10823827, 12845534 and 2 more]; KYNU [PMID 9180257, 10823827, 12845534]; LAP3 [PMID 6126478, 12675513, 12845534, 18195088]; LGSN [PMID 10823827, 12845534]; NME1 [PMID 1296212, 3003500, 4762917, 4797019, 4822504, 5059882 and 3 more]; NME1-NME2 [PMID 1296212, 3003500, 4762917, 4797019, 4822504, 5059882 and 3 more]; NME2 [PMID 1296212, 3003500, 4762917, 4797019, 4822504, 5059882 and 3 more]; NME3 [PMID 1296212, 3003500, 4762917, 4797019, 4822504, 5059882 and 3 more]; NME4 [PMID 1296212, 3003500, 4762917, 4797019, 4822504, 5059882 and 3 more]; NME5 [PMID 1296212, 3003500, 4762917, 4797019, 4822504, 5059882 and 3 more]; NME6 [PMID 1296212, 3003500, 4762917, 4797019, 4822504, 5059882 and 3 more]; NME7 [PMID 1296212, 3003500, 4762917, 4797019, 4822504, 5059882 and 3 more]; NOS3 [PMID 12845534, 18042542, 18195088]; NUDT12 [PMID 3741411, 6884990, 10884298, 12239217, 12543708, 12845534 and 2 more]; PEPD [PMID 2317925, 12845534, 14580160, 15552267, 18195088, 18340504]; PKLR [PMID 1296212, 3003500, 4762917, 4797019, 4822504, 5059882 and 3 more]; PKM [PMID 1296212, 3003500, 4762917, 4797019, 4822504, 5059882 and 3 more].
SLC38A5 catalyses a step that follows the step catalysed by PLD2 [PMID 11182251, 12845534]; PLPBP [PMID 10823827, 12845534]; PSPH [PMID 9188776, 9573387, 12845534]; PTDSS1 [PMID 12845534]; PTDSS2 [PMID 12845534]; RRM1 [PMID 1324004, 2206910, 10823827, 12719981, 12845534, 14722772 and 4 more]; RRM2 [PMID 1324004, 2206910, 10823827, 12719981, 12845534, 14722772 and 4 more]; RRM2B [PMID 1324004, 2206910, 10823827, 12719981, 12845534, 14722772 and 4 more]; SHMT1 [PMID 627563, 8505317, 8611185, 9038835, 12845534, 18195088]; SLC10A2 [PMID 6469982, 7592981, 8132774, 9109432, 10823827, 12845534 and 3 more]; SLC12A1 [PMID 7629105, 8640224, 10617769, 10823827, 12657561, 12739168 and 2 more]; SLC12A3 [PMID 8528245, 8670281, 8812482, 10823827, 12739168, 12845534 and 1 more]; SLC13A1 [PMID 10811962, 10823827, 11161786, 12845534, 18195088]; SLC13A2 [PMID 8946005, 8967342, 10823827, 12177002, 12445824, 12845534 and 1 more]; SLC13A3 [PMID 10099705, 10794676, 10823827, 12845534, 18195088]; SLC13A4 [PMID 10535998, 10823827, 12845534, 15607730, 18195088]; SLC13A5 [PMID 8946005, 8967342, 10823827, 12177002, 12445824, 12845534 and 1 more]; SLC15A3 [PMID 10823827, 12845534, 12905028, 16289537, 17681807, 18195088]; SLC15A4 [PMID 10823827, 12845534, 12905028, 16289537, 17681807, 18195088]; SLC17A1 [PMID 8815811, 10823827, 12750889, 12759754, 12811560, 12845534 and 1 more]; SLC17A2 [PMID 8815811, 10823827, 12750889, 12759754, 12811560, 12845534 and 1 more]; SLC17A3 [PMID 8815811, 10823827, 12750889, 12759754, 12811560, 12845534 and 1 more]; SLC17A4 [PMID 8815811, 10823827, 12750889, 12759754, 12811560, 12845534 and 1 more]; SLC1A1 [PMID 10823827, 12845534, 14530974, 18195088]; SLC1A2 [PMID 10823827, 12845534, 14530974, 18195088].
SLC38A5 catalyses a step that follows the step catalysed by SLC1A4 [PMID 10823827, 11824937, 12845534, 14502423, 14530974, 18195088]; SLC1A5 [PMID 10823827, 12845534, 14530974, 18195088]; SLC1A6 [PMID 10823827, 12845534, 14530974, 18195088]; SLC1A7 [PMID 10823827, 12845534, 14530974, 18195088]; SLC20A1 [PMID 8815811, 10823827, 12750889, 12759754, 12811560, 12845534 and 1 more]; SLC22A5 [PMID 10747860, 10823827, 10891391, 10930503, 11133652, 11325958 and 4 more]; SLC23A1 [PMID 10471399, 10556483, 10556521, 10631088, 10823827, 11396616 and 5 more]; SLC24A2 [PMID 9478004, 10484410, 10662833, 10823827, 11294880, 12379639 and 3 more]; SLC24A3 [PMID 9478004, 10484410, 10662833, 10823827, 11294880, 12379639 and 3 more]; SLC25A11 [PMID 10823827, 12845534, 14598172, 18195088]; SLC25A19 [PMID 9829974, 10823827, 11311135, 11742806, 12845534, 15280038 and 1 more]; SLC25A20 [PMID 10823827, 12845534, 18195088]; SLC27A2 [PMID 10479480, 10823827, 12845534, 12856180, 15522816, 18195088]; SLC27A3 [PMID 9878842, 10823827, 12845534, 12856180, 15522816, 18195088]; SLC27A4 [PMID 9878842, 10823827, 12845534, 12856180, 15522816, 18195088]; SLC27A5 [PMID 10479480, 10823827, 12845534, 12856180, 15522816, 18195088]; SLC28A2 [PMID 10823827, 12845534, 12856181, 18195088]; SLC28A3 [PMID 10823827, 12845534, 12856181, 18195088]; SLC32A1 [PMID 12750892, 12845534, 15383652, 18195088]; SLC34A2 [PMID 8815811, 10823827, 12750889, 12759754, 12811560, 12845534 and 1 more]; SLC34A3 [PMID 8815811, 10823827, 12750889, 12759754, 12811560, 12845534 and 1 more]; SLC36A1 [PMID 10823827, 11390972, 11959859, 12845534, 18195088]; SLC38A1 [PMID 1348489, 1376926, 7534987, 8954799, 10391915, 10747860 and 12 more]; SLC38A2 [PMID 1348489, 7534987, 8954799, 10747860, 10823827, 10891391 and 10 more]; SLC38A3 [PMID 10823827, 12845534, 18195088].
SLC38A5 catalyses a step that follows the step catalysed by SLC38A4 [PMID 1348489, 1376926, 7534987, 8954799, 10391915, 10747860 and 12 more]; SLC3A1 [PMID 10823827, 10958334, 11546643, 12845534, 14770310, 18195088 and 1 more]; SLC3A2 [PMID 200, 1348489, 1376926, 7534987, 8954799, 10391915 and 15 more]; SLC43A2 [PMID 12845534, 14624363, 15659399, 18195088]; SLC4A10 [PMID 10823827, 12845534, 14722772, 18195088]; SLC4A7 [PMID 9235899, 9651366, 10347222, 10362779, 10545938, 10823827 and 10 more]; SLC4A8 [PMID 10823827, 12845534, 14722772, 18195088]; SLC5A1 [PMID 1372904, 2490366, 7537337, 7789985, 8063771, 8559252 and 13 more]; SLC5A10 [PMID 1372904, 1415574, 7537337, 7789985, 8282810, 10823827 and 6 more]; SLC5A11 [PMID 1372904, 7537337, 7789985, 10823827, 12039040, 12133831 and 4 more]; SLC5A12 [PMID 1372904, 1415574, 7537337, 7789985, 8282810, 10823827 and 6 more]; SLC5A2 [PMID 1372904, 1415574, 7537337, 7789985, 8282810, 10823827 and 6 more]; SLC5A3 [PMID 1372904, 1415574, 2490366, 7537337, 7789985, 8063771 and 17 more]; SLC5A5 [PMID 1372904, 2490366, 7537337, 7789985, 8063771, 8559252 and 11 more]; SLC5A7 [PMID 10823827, 11027560, 11068039, 12675135, 12845534, 18195088]; SLC5A9 [PMID 1372904, 1415574, 7537337, 7789985, 8282810, 10823827 and 7 more]; SLC6A1 [PMID 10823827, 12719981, 12845534, 18195088]; SLC6A11 [PMID 10823827, 12719981, 12845534, 18195088]; SLC6A12 [PMID 10823827, 12719981, 12845534, 18195088]; SLC6A13 [PMID 10823827, 12719981, 12845534, 18195088]; SLC6A14 [PMID 1348489, 1376926, 7534987, 8954799, 10391915, 10747860 and 14 more]; SLC6A2 [PMID 10823827, 12719981, 12845534, 18195088]; SLC6A20 [PMID 10823827, 12845534, 15632147, 18195088, 18400692, 19184091 and 1 more]; SLC6A3 [PMID 10823827, 12719981, 12845534, 18195088]; SLC6A4 [PMID 10823827, 12719981, 12845534, 18195088].
SLC38A5 catalyses a step that follows the step catalysed by SLC6A5 [PMID 10823827, 12719981, 12845534, 18195088]; SLC6A6 [PMID 1324004, 2206910, 8010975, 10823827, 12719981, 12845534 and 4 more]; SLC6A7 [PMID 10823827, 12719981, 12845534, 18195088]; SLC6A8 [PMID 10823827, 12719981, 12845534, 18195088]; SLC7A1 [PMID 1348489, 1376926, 7534987, 8954799, 10391915, 10747860 and 14 more]; SLC7A10 [PMID 10734121, 10823827, 10863037, 12845534, 14770310, 18195088]; SLC7A2 [PMID 1348489, 1376926, 7534987, 8954799, 10391915, 10747860 and 12 more]; SLC7A3 [PMID 1348489, 1376926, 7534987, 8954799, 10391915, 10747860 and 12 more]; SLC7A5 [PMID 10823827, 12845534, 14770309, 14770310, 18195088]; SLC7A6 [PMID 10823827, 11546643, 12845534, 14770309, 14770310, 18195088]; SLC7A7 [PMID 10823827, 11546643, 12845534, 14770310, 18195088]; SLC7A8 [PMID 200, 10574970, 10734121, 10823827, 10863037, 12845534 and 2 more]; SLC7A9 [PMID 10823827, 10958334, 11546643, 12811560, 12845534, 18195088 and 1 more]; SLC8A2 [PMID 2484986, 10823827, 12406570, 12845534, 18195088]; SLC9A1 [PMID 2536298, 2581505, 7631746, 7759094, 8199403, 8595899 and 6 more]; SLC9A2 [PMID 2536298, 2581505, 7631746, 7759094, 8199403, 8595899 and 6 more]; SLC9A3 [PMID 2536298, 2581505, 7631746, 7759094, 8199403, 8595899 and 6 more]; SLC9A4 [PMID 2536298, 2581505, 7631746, 7759094, 8199403, 8595899 and 6 more]; SLC9A7 [PMID 10823827, 11279194, 12845534, 15522866, 18195088]; SLC9A8 [PMID 10823827, 11279194, 12845534, 15522866, 18195088]; TPP1 [PMID 3293467, 4778946, 6746633, 7171621, 12845534, 18195088].
SLC38A5 catalyses a step that precedes the step catalysed by ABCA1 [PMID 10823827, 12845534, 14770309, 14770310, 18195088]; ACY3 [PMID 8252036, 10823827, 10837925, 12845534]; ALDH1A3 [PMID 6884990, 12810727, 12845534, 18195088]; ALDH3A1 [PMID 6884990, 12810727, 12845534, 18195088]; ALDH3B1 [PMID 6884990, 12810727, 12845534, 18195088]; ALDH3B2 [PMID 6884990, 12810727, 12845534, 18195088]; ASNS [PMID 2564390, 2886907, 10823827, 12845534]; ATG9B [PMID 12845534, 18042542, 18195088]; ATP1A1 [PMID 2430951, 2477373, 2559024, 2838329, 8798450, 8833915 and 14 more]; ATP1A2 [PMID 2430951, 2477373, 2559024, 2838329, 8798450, 8833915 and 14 more]; ATP1A3 [PMID 2430951, 2477373, 2559024, 2838329, 8798450, 8833915 and 14 more]; ATP1A4 [PMID 2430951, 2477373, 2559024, 2838329, 8798450, 8833915 and 14 more]; ATP1B1 [PMID 2430951, 2477373, 2559024, 2838329, 8798450, 8833915 and 14 more]; ATP1B2 [PMID 2430951, 2477373, 2559024, 2838329, 8798450, 8833915 and 14 more]; ATP1B3 [PMID 2430951, 2477373, 2559024, 2838329, 8798450, 8833915 and 14 more]; ATP1B4 [PMID 8833915, 9159180, 10456317, 10823827, 12845534, 18195088]; BAAT [PMID 11980911, 12845534, 18195088]; CAD [PMID 19472, 6469715, 10347152, 10823827, 12845534]; CDO1 [PMID 12845534, 14514920, 18195088]; CLTRN [PMID 10823827, 12845534, 15632147, 18195088, 18400692, 19184091 and 1 more]; CNDP1 [PMID 4919261, 6993048, 10823827, 12473676, 12845534, 18195088 and 1 more]; CNDP2 [PMID 964683, 4074331, 4919261, 6993048, 10823827, 12473676 and 3 more]; CTPS2 [PMID 10823827, 10899599, 12845534, 16179339]; DPEP1 [PMID 964683, 4074331, 12845534, 18195088]; ENPP1 [PMID 3741411, 6884990, 10884298, 12239217, 12543708, 12845534 and 2 more].
SLC38A5 catalyses a step that precedes the step catalysed by FAM227B [PMID 448355, 487087, 10823827, 12845534, 18195088]; GALK1 [PMID 448355, 487087, 10823827, 12845534, 18195088]; GATM [PMID 3800397, 8547310, 12845534, 18195088]; GCLC [PMID 12845534, 18195088]; GCLM [PMID 12845534, 18195088]; GFPT1 [PMID 1460020, 10198162, 10823827, 11842094, 12845534]; GFPT2 [PMID 1460020, 10198162, 10823827, 11842094, 12845534]; GGT1 [PMID 10823827, 12845534, 15469854]; GMPS [PMID 8089153, 10823827, 12845534]; GNMT [PMID 10843803, 11810299, 12845534, 18195088]; GOT1 [PMID 7113743, 12845534, 15189131, 18195088]; GPT [PMID 1931970, 10823827, 11863375, 12845534]; GPT2 [PMID 10823827, 11863375, 12845534]; GSS [PMID 447639, 7646467, 12845534, 18195088]; HAL [PMID 8530107, 10823827, 12845534, 18195088]; HDC [PMID 10823827, 12845534, 14466899, 18195088, 22767596]; NADSYN1 [PMID 10823827, 12547821, 12845534]; NME1 [PMID 1296212, 3003500, 4762917, 4797019, 4822504, 5059882 and 3 more]; NME1-NME2 [PMID 1296212, 3003500, 4762917, 4797019, 4822504, 5059882 and 3 more]; NME2 [PMID 1296212, 3003500, 4762917, 4797019, 4822504, 5059882 and 3 more]; NME3 [PMID 1296212, 3003500, 4762917, 4797019, 4822504, 5059882 and 3 more]; NME4 [PMID 1296212, 3003500, 4762917, 4797019, 4822504, 5059882 and 3 more]; NME5 [PMID 1296212, 3003500, 4762917, 4797019, 4822504, 5059882 and 3 more]; NME6 [PMID 1296212, 3003500, 4762917, 4797019, 4822504, 5059882 and 3 more]; NME7 [PMID 1296212, 3003500, 4762917, 4797019, 4822504, 5059882 and 3 more].
SLC38A5 catalyses a step that precedes the step catalysed by NOS3 [PMID 12845534, 18042542, 18195088]; NUDT12 [PMID 3741411, 6884990, 10884298, 12239217, 12543708, 12845534 and 2 more]; PEPD [PMID 2317925, 12845534, 14580160, 15552267, 18195088, 18340504]; PKLR [PMID 1296212, 3003500, 4762917, 4797019, 4822504, 5059882 and 3 more]; PKM [PMID 1296212, 3003500, 4762917, 4797019, 4822504, 5059882 and 3 more]; PLD2 [PMID 11182251, 12845534]; PLPBP [PMID 10823827, 12845534]; PPAT [PMID 8106516, 8380692, 9108165, 10823827, 12845534]; PPCS [PMID 12845534, 18195088]; PTDSS1 [PMID 12845534, 19014349]; PTDSS2 [PMID 12845534, 19014349]; RPL36A [PMID 11923312, 12845534, 12906824, 15893380, 18195088]; RRM1 [PMID 1324004, 2206910, 10823827, 12719981, 12845534, 14722772 and 4 more]; RRM2 [PMID 1324004, 2206910, 10823827, 12719981, 12845534, 14722772 and 4 more]; RRM2B [PMID 1324004, 2206910, 10823827, 12719981, 12845534, 14722772 and 4 more]; SDS [PMID 2674117, 12845534, 18342636]; SHMT1 [PMID 8505317, 8611185, 9038835, 12845534, 18195088]; SLC10A2 [PMID 6469982, 7592981, 8132774, 9109432, 10823827, 12845534 and 3 more]; SLC12A1 [PMID 7629105, 8640224, 10617769, 10823827, 12657561, 12739168 and 2 more]; SLC12A3 [PMID 8528245, 8670281, 8812482, 10823827, 12739168, 12845534 and 1 more]; SLC13A1 [PMID 10811962, 10823827, 11161786, 12845534, 18195088]; SLC13A2 [PMID 8946005, 8967342, 10823827, 12177002, 12445824, 12845534 and 1 more]; SLC13A3 [PMID 10099705, 10794676, 10823827, 12845534, 18195088]; SLC13A4 [PMID 10535998, 10823827, 12845534, 15607730, 18195088]; SLC13A5 [PMID 8946005, 8967342, 10823827, 12177002, 12445824, 12845534 and 1 more].
SLC38A5 catalyses a step that precedes the step catalysed by SLC17A1 [PMID 8815811, 10823827, 12750889, 12759754, 12811560, 12845534 and 1 more]; SLC17A2 [PMID 8815811, 10823827, 12750889, 12759754, 12811560, 12845534 and 1 more]; SLC17A3 [PMID 8815811, 10823827, 11243884, 12750889, 12759754, 12811560 and 3 more]; SLC17A4 [PMID 8815811, 10823827, 12750889, 12759754, 12811560, 12845534 and 1 more]; SLC1A1 [PMID 10823827, 12845534, 14530974, 18195088]; SLC1A2 [PMID 10823827, 12845534, 14530974, 18195088]; SLC1A4 [PMID 10823827, 11824937, 12845534, 14502423, 14530974, 18195088]; SLC1A5 [PMID 10823827, 12845534, 14530974, 18195088]; SLC1A6 [PMID 10823827, 12845534, 14530974, 18195088]; SLC1A7 [PMID 10823827, 12845534, 14530974, 18195088]; SLC20A1 [PMID 8815811, 10823827, 12750889, 12759754, 12811560, 12845534 and 1 more]; SLC22A5 [PMID 10747860, 10823827, 10891391, 10930503, 11133652, 11325958 and 4 more]; SLC23A1 [PMID 10471399, 10556483, 10556521, 10631088, 10823827, 11396616 and 5 more]; SLC24A2 [PMID 9478004, 10484410, 10662833, 10823827, 11294880, 12379639 and 3 more]; SLC24A3 [PMID 9478004, 10484410, 10662833, 10823827, 11294880, 12379639 and 3 more]; SLC25A20 [PMID 10823827, 12845534, 18195088]; SLC27A2 [PMID 10479480, 10823827, 12845534, 12856180, 15522816, 18195088]; SLC27A3 [PMID 9878842, 10823827, 12845534, 12856180, 15522816, 18195088]; SLC27A4 [PMID 9878842, 10823827, 12845534, 12856180, 15522816, 18195088]; SLC27A5 [PMID 10479480, 10823827, 12845534, 12856180, 15522816, 18195088]; SLC28A2 [PMID 10823827, 12845534, 12856181, 18195088]; SLC28A3 [PMID 10823827, 12845534, 12856181, 18195088]; SLC32A1 [PMID 12750892, 12845534, 15383652, 18195088]; SLC34A2 [PMID 8815811, 10823827, 12750889, 12759754, 12811560, 12845534 and 1 more]; SLC34A3 [PMID 8815811, 10823827, 12750889, 12759754, 12811560, 12845534 and 1 more].
SLC38A5 catalyses a step that precedes the step catalysed by SLC36A1 [PMID 10823827, 11390972, 11959859, 12845534, 18195088]; SLC38A1 [PMID 1348489, 1376926, 7534987, 8954799, 10391915, 10747860 and 12 more]; SLC38A2 [PMID 1348489, 7534987, 8954799, 10747860, 10823827, 10891391 and 10 more]; SLC38A3 [PMID 10823827, 12845534, 18195088]; SLC38A4 [PMID 1348489, 1376926, 7534987, 8954799, 10391915, 10747860 and 12 more]; SLC3A1 [PMID 10823827, 10958334, 11546643, 12845534, 14770310, 18195088 and 1 more]; SLC3A2 [PMID 200, 1348489, 1376926, 7534987, 8954799, 10391915 and 15 more]; SLC43A2 [PMID 12845534, 14624363, 15659399, 18195088]; SLC4A10 [PMID 10823827, 12845534, 14722772, 18195088]; SLC4A7 [PMID 9235899, 9651366, 10347222, 10362779, 10545938, 10823827 and 10 more]; SLC4A8 [PMID 10823827, 12845534, 14722772, 18195088]; SLC5A1 [PMID 1372904, 2490366, 7537337, 7789985, 8063771, 8559252 and 13 more]; SLC5A10 [PMID 1372904, 1415574, 7537337, 7789985, 8282810, 10823827 and 6 more]; SLC5A11 [PMID 1372904, 7537337, 7789985, 10823827, 12039040, 12133831 and 4 more]; SLC5A12 [PMID 1372904, 1415574, 7537337, 7789985, 8282810, 10823827 and 6 more]; SLC5A2 [PMID 1372904, 1415574, 7537337, 7789985, 8282810, 10823827 and 6 more]; SLC5A3 [PMID 1372904, 1415574, 2490366, 7537337, 7789985, 8063771 and 17 more]; SLC5A5 [PMID 1372904, 2490366, 7537337, 7789985, 8063771, 8559252 and 11 more]; SLC5A7 [PMID 10823827, 11027560, 11068039, 12675135, 12845534, 18195088]; SLC5A9 [PMID 1372904, 1415574, 7537337, 7789985, 8282810, 10823827 and 7 more]; SLC6A1 [PMID 10823827, 12719981, 12845534, 18195088]; SLC6A11 [PMID 10823827, 12719981, 12845534, 18195088]; SLC6A12 [PMID 10823827, 12719981, 12845534, 18195088]; SLC6A13 [PMID 10823827, 12719981, 12845534, 18195088]; SLC6A14 [PMID 1348489, 1376926, 7534987, 8954799, 10391915, 10747860 and 14 more].
SLC38A5 catalyses a step that precedes the step catalysed by SLC6A2 [PMID 10823827, 12719981, 12845534, 18195088]; SLC6A20 [PMID 10823827, 12845534, 15632147, 18195088, 18400692, 19184091 and 1 more]; SLC6A3 [PMID 10823827, 12719981, 12845534, 18195088]; SLC6A4 [PMID 10823827, 12719981, 12845534, 18195088]; SLC6A5 [PMID 10823827, 12719981, 12845534, 18195088]; SLC6A6 [PMID 1324004, 2206910, 8010975, 10823827, 12719981, 12845534 and 4 more]; SLC6A7 [PMID 10823827, 12719981, 12845534, 18195088]; SLC6A8 [PMID 10823827, 12719981, 12845534, 18195088]; SLC7A1 [PMID 1348489, 1376926, 7534987, 8954799, 10391915, 10747860 and 14 more]; SLC7A10 [PMID 10734121, 10823827, 10863037, 12845534, 14770310, 18195088]; SLC7A2 [PMID 1348489, 1376926, 7534987, 8954799, 10391915, 10747860 and 12 more]; SLC7A3 [PMID 1348489, 1376926, 7534987, 8954799, 10391915, 10747860 and 12 more]; SLC7A5 [PMID 10823827, 12845534, 14770309, 14770310, 18195088]; SLC7A6 [PMID 10823827, 11546643, 12845534, 14770309, 14770310, 18195088]; SLC7A7 [PMID 10823827, 11546643, 12845534, 14770310, 18195088]; SLC7A8 [PMID 200, 10574970, 10734121, 10823827, 10863037, 12845534 and 2 more]; SLC7A9 [PMID 10823827, 10958334, 11546643, 12811560, 12845534, 18195088 and 1 more]; SLC8A2 [PMID 2484986, 10823827, 12406570, 12845534, 18195088]; SLC9A1 [PMID 2536298, 2581505, 7631746, 7759094, 8199403, 8595899 and 6 more]; SLC9A2 [PMID 2536298, 2581505, 7631746, 7759094, 8199403, 8595899 and 6 more]; SLC9A3 [PMID 2536298, 2581505, 7631746, 7759094, 8199403, 8595899 and 6 more]; SLC9A4 [PMID 2536298, 2581505, 7631746, 7759094, 8199403, 8595899 and 6 more]; SLC9A7 [PMID 10823827, 11243884, 11279194, 11940519, 12845534, 15522866 and 1 more]; SLC9A8 [PMID 10823827, 11243884, 11279194, 12845534, 15522866, 18195088]; SPTLC1 [PMID 9363775, 12845534].
SLC38A5 catalyses a step that precedes the step catalysed by SPTLC2 [PMID 9363775, 12845534]; TPP1 [PMID 3293467, 4778946, 6746633, 7171621, 12845534, 18195088].
SLC38A5 controls transport of the chemical L-alanine [PMID 10823827, 12845534]; L-asparagine [PMID 10823827, 12845534]; L-cysteine [PMID 12845534, 18195088]; L-glutamine [PMID 10823827, 12845534]; L-histidine [PMID 10823827, 12845534, 18195088]; L-serine [PMID 12845534]; Sodium [PMID 10823827, 12845534, 18195088]; glycine [PMID 12845534, 18195088].